ModelSEED biochemistry: EC 5.4.2

35 reactions.

unnamed reaction (rxn44630): D-Galactosamine 6-phosphate <=> D-Galactosamine 1-phosphate. EC 5.4.2.d; dG'0 0.8 +/- 0.1 kcal/mol (openTECR); MetaCyc RXN-19879; Rhea 46048, 46049, 46050, 46051
2-Phospho-D-glycerate 2,3-phosphomutase (rxn01106): 2-Phospho-D-glycerate <=> 3-Phosphoglycerate. EC 5.4.2.1, 5.4.2.11, 5.4.2.12; dG'0 -1.4 +/- 0.2 kcal/mol (openTECR); KEGG R01518; MetaCyc 3PGAREARR-RXN, RXN-15513; BiGG GPM1_2, GPM2, GPM3, PGM; Rhea 15901, 15902, 15903, 15904; also called D-phosphoglycerate 2,3-phosphomutase; GriP mutase; MPGM; PGA mutase
3-phospho-D-glycerate 1,2-phosphomutase (rxn01216): 1,3-Bisphospho-D-glycerate => H+ + DPG. EC 5.4.2.1, 5.4.2.4; dG'0 -7.6 +/- 1.5 kcal/mol (dGPredictor); KEGG R01662; MetaCyc BISPHOSPHOGLYCERATE-MUTASE-RXN; BiGG DPGM, GPM1_1; Rhea 17765, 17766, 17767, 17768; also called 2,3-bisphosphoglycerate mutase; 2,3-diphosphoglycerate mutase; 2,3-diphosphoglycerate synthase; 2,3-diphosphoglyceromutase
GriP mutase (rxn18917): 3-Phosphoglycerate <=> 2-Phospho-D-glycerate. EC 5.4.2.1, 5.4.2.11, 5.4.2.12; dG'0 1.4 +/- 0.2 kcal/mol (openTECR); KEGG R01518; MetaCyc 3PGAREARR-RXN, RXN-15513; BiGG GPM1_2, GPM2, GPM3, PGM; Rhea 15901, 15902, 15903, 15904; also called 2-Phospho-D-glycerate 2,3-phosphomutase; D-phosphoglycerate 2,3-phosphomutase; MPGM; PGA mutase; obsolete duplicate of rxn01106, rxn35234
Phosphoglycerate Mutase (rxn33847): 3-Phosphoglycerate <=> 2-Phosphoglycerate. EC 5.4.2.1; not balanced as written (CPDFORMERROR)
Phosphoglycerate Mutase (rxn33848): 3-Phosphoglycerate <=> 2-Phosphoglycerate. EC 5.4.2.1; not balanced as written (CPDFORMERROR); obsolete duplicate of rxn33847
phosphoglycerate mutase, mitochondria (rxn35234): 3-Phosphoglycerate <=> 2-Phospho-D-glycerate. EC 5.4.2.1, 5.4.2.11, 5.4.2.12; dG'0 1.4 +/- 0.2 kcal/mol (openTECR); KEGG R01518; MetaCyc 3PGAREARR-RXN, RXN-15513; BiGG GPM1_2, GPM2, GPM3, PGM; Rhea 15901, 15902, 15903, 15904; also called 2-Phospho-D-glycerate 2,3-phosphomutase; D-phosphoglycerate 2,3-phosphomutase; GriP mutase; MPGM; obsolete duplicate of rxn01106, rxn18917
alpha-D-Glucose 1-phosphate 1,6-phosphomutase (rxn00704): Glucose-1-phosphate <=> D-glucose-6-phosphate. EC 5.4.2.2, 5.4.2.5; dG'0 -1.7 +/- 0.6 kcal/mol (openTECR); KEGG R00959, R08639; MetaCyc 5.4.2.5-RXN, PHOSPHOGLUCMUT-RXN, RXN-16999; BiGG PGM1_2, PGM2_2, PGMT; also called Phosphoglucomutase; alpha-D-glucose 1,6-phosphomutase; glucose phosphomutase; phosphoglucose mutase
D-Ribose 1,5-phosphomutase (rxn00778): Ribose 1-phosphate <=> ribose-5-phosphate. EC 5.4.2.2, 5.4.2.7; dG'0 -2.0 +/- 0.0 kcal/mol (openTECR); KEGG R01057; MetaCyc PPENTOMUT-RXN; Rhea 18793, 18794, 18795, 18796; also called PPM; Phosphopentomutase; alpha-D-Ribose 1-phosphate 1,6-phosphomutase; alpha-D-glucose-1,6-bisphosphate:deoxy-D-ribose-1-phosphate phosphotransferase
alpha-D-Hexose 1-phosphate 1,6-phosphomutase (rxn02379): alpha-D-Hexose 1-phosphate <=> alpha-D-Hexose 6-phosphate. EC 5.4.2.2; dG'0 -1.7 +/- 0.6 kcal/mol (openTECR); KEGG R03319
alpha-D-glucose 1,6-phosphomutase (rxn12204): Glucose-1-phosphate <=> beta-D-Glucose 6-phosphate. EC 5.4.2.2; dG'0 -1.7 +/- 0.6 kcal/mol (openTECR); KEGG R08639; also called phosphoglucomutase
D-Ribose 1,5-phosphomutase (rxn15115): Ribose 1-phosphate <=> alpha-D-Ribose 5-phosphate. EC 5.4.2.2, 5.4.2.7; dG'0 -2.0 +/- 0.0 kcal/mol (openTECR); KEGG R01057; BiGG PGM1_1, PGM2_1, PPM; also called Phosphoglucomutase; phosphopentomutase
alpha-D-glucose 1,6-phosphomutase (rxn15773): Glucose-1-phosphate <=> D-glucose-6-phosphate. EC 5.4.2.2, 5.4.2.5; dG'0 -1.7 +/- 0.6 kcal/mol (openTECR); KEGG R00959, R08639; MetaCyc 5.4.2.5-RXN, PHOSPHOGLUCMUT-RXN, RXN-16999; BiGG PGM1_2, PGM2_2, PGMT; also called Phosphoglucomutase; alpha-D-Glucose 1-phosphate 1,6-phosphomutase; glucose phosphomutase; phosphoglucose mutase; obsolete duplicate of rxn00704, rxn33867
phosphoglucose mutase (rxn20583): Glucose-1-phosphate <=> alpha-D-Glucose 6-phosphate. EC 5.4.2.2; dG'0 -1.7 +/- 0.6 kcal/mol (openTECR); KEGG R00959; MetaCyc PHOSPHOGLUCMUT-RXN; Rhea 23536, 23537, 23538, 23539; also called Phosphoglucomutase; alpha-D-glucose 1,6-phosphomutase; glucose phosphomutase
Phosphopentomutase (rxn32821): Ribose 1-phosphate <=> ribose-5-phosphate. EC 5.4.2.2, 5.4.2.7; dG'0 -2.0 +/- 0.0 kcal/mol (openTECR); KEGG R01057; MetaCyc PPENTOMUT-RXN; Rhea 18793, 18794, 18795, 18796; also called D-Ribose 1,5-phosphomutase; D-ribose 1,5-phosphomutase; PPM; alpha-D-Ribose 1-phosphate 1,6-phosphomutase; obsolete duplicate of rxn00778
Phosphoglucomutase (rxn33571): Glucose-1-phosphate <=> alpha-D-Glucose 6-phosphate. EC 5.4.2.2; dG'0 -1.7 +/- 0.6 kcal/mol (openTECR); KEGG R00959; MetaCyc PHOSPHOGLUCMUT-RXN; Rhea 23536, 23537, 23538, 23539; also called alpha-D-glucose 1,6-phosphomutase; glucose phosphomutase; phosphoglucose mutase; obsolete duplicate of rxn20583
Phosphoglucomutase (rxn33867): Glucose-1-phosphate <=> D-glucose-6-phosphate. EC 5.4.2.2, 5.4.2.5; dG'0 -1.7 +/- 0.6 kcal/mol (openTECR); KEGG R00959, R08639; MetaCyc 5.4.2.5-RXN, PHOSPHOGLUCMUT-RXN, RXN-16999; BiGG PGM1_2, PGM2_2, PGMT; also called alpha-D-Glucose 1-phosphate 1,6-phosphomutase; alpha-D-glucose 1,6-phosphomutase; glucose phosphomutase; phosphoglucose mutase; obsolete duplicate of rxn00704, rxn15773
Phosphoglucomutase (rxn34262): Ribose 1-phosphate <=> alpha-D-Ribose 5-phosphate. EC 5.4.2.2, 5.4.2.7; dG'0 -2.0 +/- 0.0 kcal/mol (openTECR); KEGG R01057; BiGG PGM1_1, PGM2_1, PPM; also called D-Ribose 1,5-phosphomutase; phosphopentomutase; obsolete duplicate of rxn15115
N-Acetyl-D-glucosamine 1-phosphate 1,6-phosphomutase (rxn01505): N-Acetyl-D-glucosamine 6-phosphate <=> N-Acetyl-D-glucosamine1-phosphate. EC 5.4.2.3; dG'0 1.1 +/- 0.0 kcal/mol (openTECR); KEGG R08193; MetaCyc PHOSACETYLGLUCOSAMINEMUT-RXN; BiGG ACGAMPM, PCM1_1; also called N-acetyl-D-glucosamine 1,6-phosphomutase; N-acetyl-alpha-D-glucosamine 1,6-phosphomutase; Phosphoacetylglucosamine mutase; acetylaminodeoxyglucose phosphomutase
Phosphoacetylglucosamine mutase (rxn30177): N-Acetyl-D-glucosamine 6-phosphate <=> N-Acetyl-D-glucosamine1-phosphate. EC 5.4.2.3; dG'0 1.1 +/- 0.0 kcal/mol (openTECR); KEGG R08193; MetaCyc PHOSACETYLGLUCOSAMINEMUT-RXN; BiGG ACGAMPM, PCM1_1; also called N-Acetyl-D-glucosamine 1-phosphate 1,6-phosphomutase; N-acetyl-D-glucosamine 1,6-phosphomutase; N-acetyl-alpha-D-glucosamine 1,6-phosphomutase; acetylaminodeoxyglucose phosphomutase; obsolete duplicate of rxn01505
Phosphoacetylglucosamine mutase (rxn33285): N-acetyl-glucosamine-1-phosphate <=> N-Acetyl-D-glucosamine 6-phosphate. EC 5.4.2.3; not balanced as written (CPDFORMERROR)
Phosphoacetylglucosamine mutase (rxn33287): N-Acetyl-D-glucosamine 6-phosphate <=> N-acetyl-glucosamine-1-phosphate. EC 5.4.2.3; not balanced as written (CPDFORMERROR); obsolete duplicate of rxn33285
N-Acetyl-D-glucosamine 1-phosphate 1,6-phosphomutase (rxn33502): N-Acetyl-D-glucosamine 6-phosphate <=> N-Acetyl-alpha-D-glucosamine 1-phosphate. EC 5.4.2.3; dG'0 1.1 +/- 0.0 kcal/mol (openTECR); KEGG R08193; MetaCyc PHOSACETYLGLUCOSAMINEMUT-RXN; Rhea 23804, 23805, 23806, 23807
beta-D-Glucose 1-phosphate 1,6-phosphomutase (rxn01967): beta-D-Glucose 1-phosphate <=> beta-D-Glucose 6-phosphate. EC 5.4.2.6; dG'0 -1.7 +/- 0.6 kcal/mol (openTECR); KEGG R02728; MetaCyc BETA-PHOSPHOGLUCOMUTASE-RXN; BiGG PGMT_B; Rhea 20113, 20114, 20115, 20116; also called b-phosphoglucomutase; beta-D-glucose 1,6-phosphomutase; beta-phosphoglucomutase
2-deoxy-D-ribose 1-phosphate 1,5-phosphomutase (rxn01986): deoxyribose-1-phosphate <=> deoxyribose-5-phosphate. EC 5.4.2.7; KEGG R02749; BiGG PPM2; Rhea 27658, 27659, 27660, 27661; also called phosphopentomutase (deoxyribose); phosphopentomutase 2 (deoxyribose); phosphopentomutase2-deoxyribose
D-deoxyribose 1,5-phosphomutase (rxn19378): deoxyribose-1-phosphate <=> DEOXY-RIBOSE-5P. EC 5.4.2.7; MetaCyc D-PPENTOMUT-RXN
D-PPENTOMUT-RXN (rxn30648): DEOXY-RIBOSE-1P => DEOXY-RIBOSE-5P. EC 5.4.2.7; also called Phosphopentomutase
Phosphopentomutase (rxn32641): DEOXY-RIBOSE-1P => DEOXY-RIBOSE-5P. EC 5.4.2.7; also called D-PPENTOMUT-RXN; obsolete duplicate of rxn30648, rxn32644
Phosphopentomutase (rxn32644): DEOXY-RIBOSE-1P => DEOXY-RIBOSE-5P. EC 5.4.2.7; also called D-PPENTOMUT-RXN; obsolete duplicate of rxn30648, rxn32641
D-mannose 6-phosphate 1,6-phosphomutase (rxn01329): D-mannose-6-phosphate <=> D-Mannose1-phosphate. EC 5.4.2.8; dG'0 1.3 +/- 0.9 kcal/mol (openTECR); KEGG R01818; MetaCyc PHOSMANMUT-RXN; BiGG PMANM, SEC53; Rhea 11140, 11141, 11142, 11143; also called D-mannose 1,6-phosphomutase; alpha-D-mannose 1,6-phosphomutase; mannose phosphomutase; phosphomannomutase
PHOSMANMUT-RXN.d (rxn32754): D-Mannose1-phosphate <=> D-mannose-6-phosphate. EC 5.4.2.8; dG'0 -1.3 +/- 0.9 kcal/mol (openTECR); KEGG R01818; MetaCyc PHOSMANMUT-RXN; BiGG PMANM, SEC53; Rhea 11140, 11141, 11142, 11143; also called D-Mannose 6-phosphate 1,6-phosphomutase; D-mannose 1,6-phosphomutase; D-mannose 6-phosphate 1,6-phosphomutase; alpha-D-mannose 1,6-phosphomutase; obsolete duplicate of rxn01329
phosphoenolpyruvate 2,3-phosphonomutase (rxn00462): 3-Phosphonopyruvate => Phosphoenolpyruvate + H+. EC 5.4.2.9; dG'0 -4.2 +/- 0.0 kcal/mol (openTECR); KEGG R00661; MetaCyc PHOSPHOENOLPYRUVATE-MUTASE-RXN; Rhea 17013, 17014, 17015, 17016; also called PEP phosphomutase; PEPPM; phosphoenolpyruvate mutase; phosphoenolpyruvate phosphomutase
D-Glucosamine 1-phosphate 1,6-phosphomutase (rxn01485): D-Glucosamine1-phosphate <=> D-Glucosamine phosphate. EC 5.4.2.10; dG'0 -0.8 +/- 0.1 kcal/mol (openTECR); KEGG R02060; MetaCyc 5.4.2.10-RXN; BiGG PGAMT; Rhea 23424, 23425, 23426, 23427; also called D-glucosamine 1,6-phosphomutase; Phosphoglucosamine mutase; alpha-D-glucosamine 1,6-phosphomutase; phosphoglucosamine mutase
Phosphoglucosamine mutase (rxn32446): D-Glucosamine phosphate <=> D-Glucosamine1-phosphate. EC 5.4.2.10; dG'0 0.8 +/- 0.1 kcal/mol (openTECR); KEGG R02060; MetaCyc 5.4.2.10-RXN; BiGG PGAMT; Rhea 23424, 23425, 23426, 23427; also called D-Glucosamine 1-phosphate 1,6-phosphomutase; D-glucosamine 1,6-phosphomutase; alpha-D-glucosamine 1,6-phosphomutase; phosphoglucosaminemutase; obsolete duplicate of rxn01485, rxn32450
Phosphoglucosamine mutase (rxn32450): D-Glucosamine phosphate <=> D-Glucosamine1-phosphate. EC 5.4.2.10; dG'0 0.8 +/- 0.1 kcal/mol (openTECR); KEGG R02060; MetaCyc 5.4.2.10-RXN; BiGG PGAMT; Rhea 23424, 23425, 23426, 23427; also called D-Glucosamine 1-phosphate 1,6-phosphomutase; D-glucosamine 1,6-phosphomutase; alpha-D-glucosamine 1,6-phosphomutase; phosphoglucosaminemutase; obsolete duplicate of rxn01485, rxn32446